Organism: Arabidopsis thaliana
Assembly: Heterotetramer

Components:
- myo-inositol hexakisphosphate (CHEBI:17401), 1 copy
- zinc(2+) (CHEBI:29105), 3 copies
- TIR1 (Protein TRANSPORT INHIBITOR RESPONSE 1, UniProt Q570C0), 1 copy
- RBX1A (RING-box protein 1a, UniProt Q940X7), 1 copy
- CUL1 (Cullin-1, UniProt Q94AH6), 1 copy
- ASK5 (SKP1-like protein 5, UniProt Q9M1X4), 1 copy

Ligands: indole-3-acetic acid (IAA) (CHEBI:16411)
EC: 2.3.2.27
Evidence: biological system reconstruction evidence based on inference from background scientific knowledge used in manual assertion (ECO:0005547)
References: PMID 17410169, PMID 21554755

Complex: SCF(TIR1) ubiquitin ligase complex, variant CUL1-RBX1A-ASK5
Complex Portal accession: CPX-1518
Also called: CRL1 complex; Cullin-RING Ligase 1 complex; Cullin-RING ubiquitin Ligase 1 complex; Cullin-Really Interesting New Gene E3 Ligase 1; Cullin-RING E3 ubiquitin ligase 1; SCF-TIR1 ubiquitin-ligase complex

SCF-TIR1 is a member of the SCF (Skp1-Cullin-F-box) E3 ubiquitin ligase family, which catalyse the last step of ubiquitination cascade, promoting transfer of ubiquitin from an E2 enzyme to form a covalent bond with a substrate lysine. It perceives auxin signal and degrades Aux/IAA transcription repressors.

Properties: CUL1 is elongated and functions as a scaffold in the complex. ASK5 binds to the N-terminal region of CUL1 and acts as an adapter recruiting the F-box protein TIR1 which binds to indole-3-acetic acid (IAA) and the substrate, Aux/IAA transcription repressors. RBX1A binds to the C-terminal cullin-homology domain of CUL1 and recruits E2 enzyme. The leucine-rich repeat domain of TIR1 contains an inositol hexakisphosphate co-factor and recognizes auxin and the Aux/IAA polypeptide substrate through a single surface pocket. Anchored to the base of the TIR1 pocket, auxin binds to a partially promiscuous site. Docked on top of auxin, the Aux/IAA substrate peptide occupies the rest of the TIR1 pocket and completely encloses the hormone-binding site. By filling in a hydrophobic cavity at the protein interface, auxin enhances the TIR1-substrate interactions by acting as a molecular glue.

Gene Ontology: response to auxin (GO:0009733); SCF ubiquitin ligase complex (GO:0019005); auxin-activated signaling pathway (GO:0009734)